A KEGG ortholog group

## Functional classification
- KEGG Orthology (KO) > Not Included in Pathway or Brite > Unclassified: genetic information processing > Replication and repair

This ortholog is putative endonuclease.
KEGG ortholog K07460
Symbol: yraN

## Genes in model organisms
- Escherichia coli K-12 MG1655: yraN
- Mycobacterium tuberculosis H37Rv: Rv2898c
- Pseudomonas aeruginosa PAO1: PA4424
- Synechocystis sp. PCC 6803: sll0189

## Cross-references
- COG: COG0792
